Regulon: Fur regulon
Species: Macrococcus caseolyticus JCSC5402
Database: RegPrecise 3
Biological process: Iron homeostasis
Effector: Iron ion, (Fe2+)
Regulator family: FUR
Regulator locus tag: MCCL_1147
Regulog: Fur - Staphylococcaceae
Regulator type: Transcription factor
Regulation mode: repressor
Size: 14 genes in 7 operons
Method: comparative genomics reconstruction; positions are relative to the first gene's start codon

Regulated operons:
- trxB. Site: ATTGATAATGATTATCAAT at -79 (score 6.8). Genes: trxB (MCCL_0165): ferredoxin--NADP reductase.
- sstA-sstB-sstC-sstD. Site: ATTGATAACTATTATCAAT at -33 (score 6.4). Genes: sstA (MCCL_1838): putative siderophore ABC transporter permease; sstB (MCCL_1837): putative siderophore ABC transporter permease; sstC (MCCL_1836): putative siderophore ABC transporter ATP-binding protein; sstD (MCCL_1835): putative siderophore ABC transporter.
- SA0757. Site: ATTGATAATAGTTATCAAT at -41 (score 6.4). Genes: SA0757 (MCCL_0533): putative NAD(P)H nitroreductase.
- fhuD2. Site: AATGATAATCAATATCAAT at -32 (score 6.4). Genes: fhuD2 (MCCL_0133): ferric hydroxamate binding protein of ABC transporter.
- fhuA-fhuB-fhuG. Site: ATTGATAATCATTATCAAT at -46 (score 6.8). Genes: fhuA (MCCL_0166): ferrichrome transport ATP-binding protein FhuA; fhuB (MCCL_0167): ferrichrome transport permease FhuB; fhuG (MCCL_0168): ferrichrome transport permease FhuG.
- feoB. Site: ATTGAAAATAATTATCAAT at -268 (score 6.3). Genes: feoB (MCCL_1625): ferrous iron transport protein B.
- MCCL_1067-arlR-arlS. Site: AATGAAAATGATTCTCATT at -185 (score 5.9). Genes: MCCL_1067: hypothetical protein; arlR (MCCL_1066): response regulator ArlR; arlS (MCCL_1065): signal transduction histidine kinase ArlS.
